ADP-L-glycero-β-D-manno-heptose biosynthesis

5 reactions in ModelSEED biochemistry, ordered through shared intermediates.

1. D-sedoheptulose 7-phosphate isomerase (rxn26079): Sedoheptulose7-phosphate <=> D-ALPHABETA-D-HEPTOSE-7-PHOSPHATE. EC 5.3.1.28; dG'0 0.6 +/- 0.6 kcal/mol (eQuilibrator)
2. D-beta-D-heptose 7-phosphotransferase (rxn26080): ATP + D-ALPHABETA-D-HEPTOSE-7-PHOSPHATE <=> ADP + H+ + D-Glycero-D-manno-heptose1-7-bisphosphate. EC 2.7.1.167; dG'0 -2.6 +/- 0.4 kcal/mol (eQuilibrator)
3. D-glycero-beta-D-manno-heptose 1,7-bisphosphate 7-phosphohydrolase (rxn03919): H2O + D-Glycero-D-manno-heptose1-7-bisphosphate <=> Phosphate + D-Glycero-D-manno-heptose1-phosphate. EC 3.1.3.82; dG'0 -3.5 +/- 1.5 kcal/mol (dGPredictor)
4. ATP:D-glycero-beta-D-manno-heptose 1-phosphate adenylyltransferase (rxn03916): ATP + H+ + D-Glycero-D-manno-heptose1-phosphate <=> PPi + ADP-D-glycero-D-manno-heptose. EC 2.7.7.70
5. ADP-D-glycero-D-manno-heptose 6-epimerase (rxn03511): ADP-D-glycero-D-manno-heptose <=> ADP-L-glycero-D-manno-heptose. EC 5.1.3.20; dG'0 0.0 +/- 0.0 kcal/mol (eQuilibrator)

Classes: Sugar Nucleotide Biosynthesis; Sugar Biosynthesis; Carbohydrate Biosynthesis